Peptidase T (gene PEPT, UniProt Q1JHK2, HMDBP14582); also called Aminotripeptidase, Tripeptide aminopeptidase, Tripeptidase

Organism: Streptococcus pyogenes MGAS10270
EC: 3.4.11.4
Specific function: Cleaves the N-terminal amino acid of tripeptides.
Domains: Peptidase_M20 (PF01546), M20_dimer (PF07687)

Associated metabolites:
Tripeptide

Gene Ontology:
Biological process: peptide catabolic process
Cellular component: cytoplasm
Molecular function: metallopeptidase activity; zinc ion binding; tripeptide aminopeptidase activity

References:
PMID 16636287